Relations of Homo sapiens SWAP70 in Comparative Toxicogenomics Database, through Pathway Commons
Gene-to-gene relations here were derived automatically, often by joining two papers through a shared chemical. They need not mean that one gene acts on the other.

SWAP70 has its expression controlled by NOG [PMID 27188386].
SWAP70 is affected by 4,4'-sulfonyldiphenol [PMID 31601247]; 5-aza-2'-deoxycytidine [PMID 19194470]; 5-fluorouracil [PMID 16510598]; Arsenic [PMID 32525701]; Arsenic Trioxide [PMID 25419056]; Bisphenol B [PMID 34186270]; Enterolactone [PMID 19167446]; FR900359 [PMID 37730182]; Vitamin E [PMID 19244175]; acrolein [PMID 32699268]; all-trans-retinoic acid [PMID 21934132]; alpha-pinene [PMID 32699268]; benzo[a]pyrene [PMID 27901495, 30157460]; benzo[a]pyrene diol epoxide I [PMID 19150397, 26238291]; benzoates [PMID 29472718]; bisphenol A [PMID 31601247]; cisplatin [PMID 27594783]; cobalt dichloride [PMID 19320972, 19376846]; copper(II) sulfate [PMID 19549813]; coumestrol [PMID 19167446]; cyclosporin A [PMID 27989131]; dorsomorphin [PMID 27188386]; doxorubicin [PMID 29803840]; entinostat [PMID 27188386]; fulvestrant [PMID 31601247].
SWAP70 is affected by ivermectin [PMID 32959892]; kojic acid [PMID 16595896]; methylmercury chloride [PMID 23179753, 27188386]; ozone [PMID 32699268]; paracetamol [PMID 22230336, 33387578]; phenobarbital [PMID 19159669]; tetrahydropalmatine [PMID 20109541]; trichostatin A [PMID 28542535]; valproic acid [PMID 23179753, 23527032, 26272509, 27188386]; volatile organic compound [PMID 32699268].